# NR1H2 (nuclear receptor subfamily 1 group H member 2)

Organism: Homo sapiens
Source: PhosphoSitePlus regulatory sites

Modified sites with a known effect (4):
- K409 sumoylation: LLSYTRIkRPQDQLR | domain Hormone_recep | function: molecular association, regulation | process: transcription, inhibited | protein binding: coronin 2A (induced) | other binding: DNA (induced) | PMID 17218271; 21331046
- S426 phosphorylation: RMLMKLVsLRTLSSV | domain Hormone_recep | function: molecular association, regulation | process: transcription, induced | protein binding: coronin 2A (disrupted); SENP3 (induced) | PMID 21331046
- S431 phosphorylation: LVSLRTLsSVHSEQV | process: carcinogenesis, induced; cell motility, induced; cell growth, induced; transcription, altered | PMID 37059993
- K447 sumoylation: ALRLQDKkLPPLLSE | function: molecular association, regulation | process: transcription, inhibited | protein binding: coronin 2A (induced) | other binding: DNA (induced) | PMID 17218271; 21331046

Protein type: Nuclear receptor
UniProt: P55055
